NF1 is a direct G protein effector essential for opioid signaling to Ras in the striatum
NF1 is a direct G protein effector essential for opioid signaling to Ras in the striatum. Keqiang Xie, et al. Curr Biol. ;26(22):2992-3003. PMC5121064, F7

NF1 is a novel Gβγ effector downstream from MORs activation and is essential for MORs-induced Ras pathway activation in MSNs.
